Organism: Pseudomonas fluorescens (strain ATCC BAA-477 / NRRL B-23932 / Pf-5)

Sub-pathway: XMP from xanthine
Step 1 of 1: Xanthine phosphoribosyltransferase, gene xpt (PFL_6032), UniProt Q4K3U3, EC 2.4.2.22
  XMP + diphosphate = xanthine + 5-phospho-alpha-D-ribose 1-diphosphate [RHEA:10800]
  Location: Cytoplasm
  Function: Converts the preformed base xanthine, a product of nucleic acid breakdown, to xanthosine 5'-monophosphate (XMP), so it can be reused for RNA or DNA synthesis.
  Evidence for the pathway: by sequence model

Pathway: XMP biosynthesis via salvage pathway (purine metabolism) in Pseudomonas fluorescens (strain ATCC BAA-477 / NRRL B-23932 / Pf-5).
